Category: breast cancer
Organism: Homo sapiens
Source: CancerGeneCensus, tumour types germline

Members (4):
APOBEC3B, FEN1, POLQ, RAD50